Trafd1: innate immunity interactions
Curated in InnateDB. Organism: Mus musculus.

- Ticam1 interacts with Trafd1 (physical association). anti tag coimmunoprecipitation, epithelial cell, kidney cell line, PMID 18849341
- Traf1 interacts with Trafd1 (physical association). two hybrid, PMID 15102471; anti tag coimmunoprecipitation, epithelial cell, kidney cell line, PMID 18849341
- Traf2 interacts with Trafd1 (physical association). anti tag coimmunoprecipitation, epithelial cell, kidney cell line, PMID 18849341
- Traf3 interacts with Trafd1 (physical association). anti tag coimmunoprecipitation, epithelial cell, kidney cell line, PMID 18849341
- Traf6 interacts with Trafd1 (physical association). pull down, PMID 16221674; anti tag coimmunoprecipitation, epithelial cell, kidney cell line, PMID 18849341
- Trafd1 interacts with Mavs (physical association). anti tag coimmunoprecipitation, epithelial cell, kidney cell line, PMID 18849341